A biochemical reaction

Equation:
Trimethylamine N-oxide <=> Dimethylamine + Formaldehyde

Compounds:
* Formaldehyde (C00067, CH2O)
* Dimethylamine (C00543, C2H7N)
* Trimethylamine N-oxide (C01104, C3H9NO)

Substrate-product pairs:
* Formaldehyde / Trimethylamine N-oxide (RC00733)
* Dimethylamine / Trimethylamine N-oxide (RC00734)

Pathways:
* Methane metabolism (map00680)
* Metabolic pathways (map01100)
* Microbial metabolism in diverse environments (map01120)

This reaction is trimethylamine-N-oxide formaldehyde-lyase.
KEGG reaction R02512

Enzymes:
* trimethylamine-oxide aldolase (EC 4.1.2.32)

Orthologs:
* trimethylamine-oxide aldolase (tdm, K28979)

Cross-references:
* RHEA: 20220
